Causal activity model. Organism: Danio rerio.

1. activity of tnfaip3 [mutant phenotype: PMID 33154446]
   is causally upstream of or within negative regulation of non-canonical NF-kappaB signal transduction [mutant phenotype: PMID 33154446]

Gene products: tnfaip3

Model: negative regulation of NIK/NF-kappaB signaling enabled by tnfaip3 Drer